Pathway figure: Working model of how the EphA1-activated SDF-1/CXCR4 signaling promotes EPCs’ homing to HCC neovascularization
Paper: EphA1 activation promotes the homing of endothelial progenitor cells to hepatocellular carcinoma for tumor neovascularization through the SDF-1/CXCR4 signaling pathway. Yi Wang, et al. J Exp Clin Cancer Res. 2016;35:65. PMC4827226, F7
Automatic matches of the figure's words to Homo sapiens gene names (unchecked): NDUFA13, ELL, CXCR4
Automatic matches of the figure's words to Mus musculus gene names (unchecked): Ell, El1, Cxcr4

Caption: Working model of how the EphA1-activated SDF-1/CXCR4 signaling promotes EPCs’ homing to HCC neovascularization. a In the HCC tumor mass, cEPCs incorporate into the EC layers and tumor vessels (angiogenesis) or migrate to non-vascularized tumor sites to facilitate the initial establishment of the tumorous endothelium, contributing to angiogenesis by providing structural support for nascent vessels (vasculogenesis). b In the tumor microenvironment, ephrinA1/Fc-forced expression of EphA1 activates its downstream signaling molecular AKT and mTOR and then increases the expression and secretion of SDF-1 to the tumor microenvironment. Secreted SDF-1 in turn binds with its receptor CXCR4 on the EPC cell membrane and contributes to the increased angiogenic potency of EPCs and their ability to chemotax to ECs and tumor cells
